PYDC1: innate immunity interactions
Curated in InnateDB. Organism: Homo sapiens.

- IKBKB physically interacts with PYDC1 (physical interaction). anti tag coimmunoprecipitation, embryonic kidney cell line, PMID 12656673
- PYCARD interacts with PYDC1 (physical association). two hybrid, PMID 19337385; surface plasmon resonance, PMID 18362139
- PYCARD physically interacts with PYDC1 (physical interaction). anti tag coimmunoprecipitation, embryonic kidney cell line, PMID 17178784; pull down, PMID 12656673; anti tag coimmunoprecipitation, embryonic kidney cell line, PMID 12656673
- PYDC1 physically interacts with CHUK (physical interaction). anti tag coimmunoprecipitation, embryonic kidney cell line, PMID 12656673